Organism: Homo sapiens
Assembly: Heterotetramer

Components:
CACNB4 (Voltage-dependent L-type calcium channel subunit beta-4, UniProt O00305), 1 copy
CACNA1C (Voltage-dependent L-type calcium channel subunit alpha-1C, UniProt Q13936), 1 copy
CACNA2D4 processed chain (Voltage-dependent calcium channel subunit alpha-2/delta-4, UniProt Q7Z3S7-PRO_0000304656), 1 copy
CACNA2D4 processed chain (Voltage-dependent calcium channel subunit alpha-2/delta-4, UniProt Q7Z3S7-PRO_0000304657), 1 copy

Disease: Timothy syndrome is a multi-system disorder characterized by cardiac, hand, facial and neurodevelopmental features that include QT prolongation, webbed fingers and toes, flattened nasal bridge, low-set ears, small upper jaw, thin upper lip, and characteristic features of autism or autistic spectrum disorders. Less than 20 cases have been reported worldwide. Timothy syndrome is caused by mutations in the CACNA1C gene and is inherited as autosomal dominant trait [MONDO:0010979].
Rhea reactions: RHEA:29671
Evidence: biological system reconstruction evidence based on homology evidence used in manual assertion (ECO:0005610)
References: PMID 27481713, PMID 15111104, PMID 16382099, PMID 16299511, PMID 34072954

Complex: Cav1.2 voltage-gated calcium channel complex, CACNA2D4-CACNB4 variant
Complex Portal accession: CPX-8876
Also called: Calcium channel, L type, cardiac muscle complex; Cardiac muscle dihydropyridin receptor complex; Cardiac muscle VGCC complex

Voltage‐gated calcium channel which reacts to membrane depolarization by opening to allow Ca2+ to move down an electrochemical gradient. The L-type, high voltage-activated Cav1.2 channel is responsible for excitation-contraction (E-C) coupling of cardiac and, to some extent, smooth muscle. It relays an excitatory depolarization in the T-tubular membrane to the calcium release channel in the sarcoplasmatic membrane. More specifically, rapid depolarization-induced conformational changes of the complex stimulates calcium efflux from the sarcoplasmatic reticulum through the Ryanodine 2 complex (CPX-3156) calcium release channel, which subsequently triggers the contractile apparatus until the calcium concentration is reduced again due to re-uptake into the sarcoplasmic reticulum by the Ca2+-ATPase, ATP2A1 (O14983).

Properties: Total molecular mass of 540 kDa. The complex is comprised of two distinct portions, a heart-shaped body and a 'finger' domain extending from a density at the tip ('nose') of the body domain. The transmembrane regions of the alpha1 subunits all share the canonical voltage-gated ion channel fold, consisting of four homologous repeats, each containing six transmembrane helices (S1-S6), are interwoven in a domain-swapped manner. The four sets of S5 and S6 segments enclose the central pore domain, which is responsible for the selective Ca2+ permeation. The S1-S4 segments in each repeat constitute the voltage sensing domains that undergo conformational shifts in response to membrane potential changes, transmitting the electric signals to pore gating. Beta subunits bind via their guanylate kinase domain to the alpha1 subunit, increasing folding of the channels and protecting the channels from endoplasmic reticulum‐associated proteasomal degradation. The alpha2delta subunit produces an additional increase in current density. Calmodulin binds to the Q motif of CACNA1C and acts as a Ca2+ sensor. Ca(2+)/CaM mediates a negative feedback regulation of the channel. CaBP1 (Q9NZU7) antagonizes the action of calmodulin by binding to the same sites in the C-terminal domain of CACNA1C.

Gene Ontology: voltage-gated calcium channel activity (GO:0005245); L-type voltage-gated calcium channel complex (GO:1990454); calcium ion transmembrane transport (GO:0070588); positive regulation of muscle contraction (GO:0045933); calcium ion binding (GO:0005509)